Exosomes from M2 macrophages have therapeutic effects in IS by reducing NET formation
Extracellular vesicles: Revolutionizing targeted therapy for ischemic stroke. Ju Bai, et al. Acta Pharm Sin B. 2026 May;16(5). PMC13198279, F8

Exosomes from M2 macrophages have therapeutic effects in IS by reducing NET formation. M2exo@DNase1 targets and breaks down NETs, decreases inflammation, promotes BBB repair, and provides neuroprotection through M1–to–M2 microglial polarization by downregulating Toll/mTOR signaling and upregulating TJ/TGFB pathways. Reprinted with the permission from Ref. 128. Copyright © 2024 Wiley

Possible Homo sapiens genes, matched automatically to the figure's text: MPO, CDH5, MTOR
